# SORD
Organism: Homo sapiens
Identifier: Q00796
Protein name: Sorbitol dehydrogenase

Regulation collected from pathway and interaction resources:
MYC (Myc proto-oncogene protein) activates SORD [SPIKE; PMID 17093053]
Signalling regulators without a cited paper, each inhibits SORD: PLAGL1 [Wang]
AR (Androgen receptor) induces transcription of SORD [DoRothEA-A, HTRI, HTRIdb, IntAct, DoRothEA confidence A; PMID 20372835]
PLAGL1 (Zinc finger protein PLAGL1) represses transcription of SORD [ExTRI, NTNU.Curated; PMID 19423711]
Binding partners, no direction known: SORD [HINT, HPRD, HuRI, IntAct; PMID 12962626, 16189514, 21516116, 31515488, 32296183]

Intercellular roles and location: ecm, extracellular, intracellular